A KEGG ortholog group

## Diseases
Osteogenesis imperfecta (H00506)

## Functional classification
KEGG Orthology (KO) > Brite Hierarchies > Protein families: genetic information processing > Messenger RNA biogenesis
Messenger RNA biogenesis > Eukaryotic type > mRNA processing factors > Other processing factors

The ortholog described above: terminal nucleotidyltransferase 5A/B
KEGG ortholog K23033
Symbol: TENT5A_B, FAM46A_B
EC: 2.7.7.-

## Genes in model organisms
Homo sapiens (human): TENT5B, TENT5A
Mus musculus (house mouse): Tent5b, Tent5a
Rattus norvegicus (rat): Tent5a, Tent5b
Danio rerio (zebrafish): tent5aa, tent5bb, tent5ab, tent5ba

## References
Lagali PS et al. Identification and characterization of C6orf37, a novel candidate human retinal disease gene on chromosome 6q14. Biochem Biophys Res Commun 293:356-65 (2002) doi:10.1016/S0006-291X(02)00228-0
Kuchta K et al. FAM46 proteins are novel eukaryotic non-canonical poly(A) polymerases. Nucleic Acids Res 44:3534-48 (2016) doi:10.1093/nar/gkw222
